Target: CDC45+CUL2+ELOB+ELOC+GINS1+GINS2+GINS3+GINS4+LRR1+MCM2+MCM3+MCM4+MCM5+MCM6+MCM7+RBX1
Organism: Homo sapiens
Identifier: complex of O75419_P25205_P33991_P33992_P33993_P49736_P62877_Q13617_Q14566_Q14691_Q15369_Q15370_Q96L50_Q9BRT9_Q9BRX5_Q9Y248

Regulation collected from pathway and interaction resources:
Signalling regulators without a cited paper, each activates CDC45+CUL2+ELOB+ELOC+GINS1+GINS2+GINS3+GINS4+LRR1+MCM2+MCM3+MCM4+MCM5+MCM6+MCM7+RBX1: CDC45+GINS1+GINS2+GINS3+GINS4+MCM2+MCM3+MCM4+MCM5+MCM6+MCM7+PIF1 [KEGG-MEDICUS]

Intercellular roles and location: intracellular